flavuxanthin (cpd31602) in ModelSEED biochemistry

formula C50H72O2, charge 0, mass 705.118; SMILES C=C(C)C(C/C=C(\C)CO)CC/C(C)=C/C=C/C(C)=C/C=C/C(C)=C/C=C/C=C(C)/C=C/C=C(C)/C=C/C=C(\C)CCC(C/C=C(\C)CO)C(=C)C; InChIKey AYPYRCXQBMEHMB-YHYHROLUSA-N

Synonyms: (2E,8E,10E,12E,14E,16E,18E,20E,22E,24E,26E,28E,34E)-2,8,12,16,21,25,29,35-octamethyl-5,32-di(prop-1-en-2-yl)hexatriaconta-2,8,10,12,14,16,18,20,22,24,26,28,34-tridecaene-1,36-diol

MetaCyc CPD-19251; ChEBI 139515

Formed in:
- H2O + DMAPP + Acceptor + nonaflavuxanthin <=> PPi + Donor-H2 + flavuxanthin (rxn41160, EC 2.5.1.cb)
- H2O + DMAPP + Sulfur-Acceptors + nonaflavuxanthin <=> PPi + 2 H+ + Donor-H2 + flavuxanthin (rxn54031)
Consumed in:
- flavuxanthin => (2R,6R,2'R,6'R)-(2,2'-bis(4-hydroxy-3-methyl-2-butenyl)-gamma,gamma-carotene) (rxn40690, EC 5.5.1.M10)
- flavuxanthin => sarprenoxanthin (rxn40764, EC 5.5.1.-)
- flavuxanthin => (2R,6R,2'R,6'R)-decaprenoxanthin (rxn44742, EC 5.5.1.M9)